EC 3.4.24, Metalloendopeptidases (SABIO-RK enzyme)
Class: Hydrolases > Acting on peptide bonds (peptide hydrolases) > Metalloendopeptidases

Reactions measured:
- ATP + H2O <-> ADP + Phosphate
- H2O + CTP <-> Phosphate + CDP
- H2O + GTP <-> Phosphate + GDP
- H2O + Ac-Arg-Pro-Leu-Glu-Ser-Asn-Ala-Val <-> Ser-Asn-Ala-Val + Ac-Arg-Pro-Leu-Glu